Curated chemical-gene interactions, Comparative Toxicogenomics Database
Organism: Homo sapiens

The compound results in increased expression of protein:
- BAX (PMID 29745075)

The compound results in decreased expression of protein:
- BCL2 (PMID 29745075)

Effects on cell and tissue processes:
- the compound results in increased negative regulation of G2/M transition of mitotic cell cycle, in Colon, Cell Line, Tumor (PMID 29745075)
- the compound results in increased positive regulation of apoptotic process, in Colon, Cell Line, Tumor (PMID 29745075)

Compound: geranyl acetate (MeSH C432872)
